Relations of Homo sapiens GYPA in Comparative Toxicogenomics Database, through Pathway Commons
Pathway Commons computed the links between genes from records about chemicals. Many just mean that two genes share a chemical or a treatment in the cited papers.

GYPA has its expression controlled by CYBA [PMID 20523355]; EPO; KITLG.
GYPA has its state changed by ABCC4 [PMID 17358027, 18364470]; SLC22A1 [PMID 17358027, 19141712]; SLC22A2 [PMID 17358027, 19141712]; SLC22A3 [PMID 17358027, 19141712].
GYPA is affected by 2-palmitoylglycerol [PMID 37199045]; Arsenic [PMID 17029826]; Arsenic Trioxide [PMID 16360329]; CGP 52608 [PMID 28238834]; Chebulinic acid [PMID 14769215]; GTP [PMID 17002868]; LY294002 [PMID 20523355]; N-acetyl-L-cysteine [PMID 20523355]; Resveratrol [PMID 24526417]; Tellimagrandin I [PMID 14757314]; Trolox [PMID 20523355]; U0126 [PMID 20523355]; Zinc deficiency [PMID 18356318]; aflatoxin B1 [PMID 27153756]; anthra[1,9-cd]pyrazol-6(2H)-one [PMID 20523355]; apigenin [PMID 25058688]; apigenin 7-O-beta-D-glucoside [PMID 25058688]; apocynin [PMID 20523355]; artenimol [PMID 20688127]; benzene-1,2,4-triol [PMID 21414390]; butyric acid [PMID 14757314]; cobalt dichloride [PMID 22941251]; cytidine [PMID 12181422]; dibenziodolium [PMID 20523355]; hydroquinone [PMID 21414390].
GYPA is affected by lamivudine [PMID 17358027]; lysophosphatidic acid [PMID 21915944]; midostaurin [PMID 19573588]; phorbol 13-acetate 12-myristate [PMID 14769215, 20523355]; quercetin [PMID 20523355]; teriflunomide [PMID 12181422]; uridine [PMID 12181422]; zidovudine [PMID 17358027].
GYPA is in a complex with RORA.